# SoxR regulon

Organism: Pseudomonas fluorescens Pf-5
Source: RegPrecise 3
Regulator type: Transcription factor
Regulation mode: activator (repressor)
Size: 2 genes in 2 operons
Method: comparative genomics reconstruction; positions are relative to the first gene's start codon

Regulated operons:
Operon soxR
  Site: ACCTCTAGTTAAGTCAAGGT at -50 (score 6.1)
  soxR (PFL_4160): Redox-sensitive transcriptional activator, MerR family
Operon PF03992
  Site: ACCTTGACTTAACTAGAGGT at -78 (score 6.1)
  PF03992 (PFL_4159): Monooxygenase

Biological process: Superoxide stress response
Effector: Paraquat
Regulator family: MerR
Regulator locus tag: PFL_4160
Regulog: SoxR - Pseudomonadaceae
